Organism: Homo sapiens
Source: CellChatDB complex, pathway

Members (38):
ACKR1, ACKR2, ACKR4, CCL1, CCL11, CCL13, CCL14, CCL15, CCL16, CCL17, CCL18, CCL19, CCL2, CCL20, CCL21, CCL22, CCL23, CCL24, CCL25, CCL26, CCL27, CCL28, CCL3, CCL3L1, CCL4, CCL5, CCL7, CCL8, CCR1, CCR10, CCR2, CCR3, CCR4, CCR5, CCR6, CCR7, CCR8, CCR9

Category: CCL